A lipid-related gene of Macaca mulatta (LIPID MAPS Proteome Database).

Name of this entry: Prmt8, protein arginine methyltransferase 8 (Macaca mulatta).